An oversimplified schematic of a possible link between mitochondrial (dys)function and sex-dependent mental illnesses
Sex-dependent mental illnesses and mitochondria. Akiko Shimamoto, et al. Schizophr Res. ;187:38-46. PMC5581986, F1

An oversimplified schematic of a possible link between mitochondrial (dys)function and sex-dependent mental illnesses. MD: stress can interfer with electron transport chain (ETC) system and increase reactive oxidative species (ROS), inducing depressive-like behaviors. Estrogens (E), sigma1 receptors (Sig-1R), and mitochondrial benzodiazepine receptors (MBR) located at voltage-dependent anion channel (VDAC) can attenuate such behavioral deficits, possibly through estrogen receptor β subtype (ERP). Alcohol: The level of alcohol correlates with ROS levels due to dysregulation of ETC by increased NADH. Yet the role of ROS on facilitating alcohol reward is still unknown. Cocaine: Cocaine increases mitochondrial oxidative stress. Further, activation of Sig-1R can facilitate reward and potentiate relase behaviors, possibly through increase of Rac1. Extinction from cocaine can increase mtDNA. Opioids: Opioids can disrupt mitochondrial anti-apoptotic pathway. ROS can impair MOR-dependent signaling cascade. MOR antagonism can increase glutamate excitotoxicity. Meth: Meth can induce ROS and apoptosis by first depeting DA contents then disinhibiting glutamtergic neurons, leading to glutamte excitotoxicity. E can attenuate Meth-induced apoptosis. GAD and PTSD: Both GAD and PTSD are associated with dysregulation in ETC system that induces ROS. E can alleviate symptoms of GAD and PTSD possibly via ERβ. SZ: More mtDNA variants are seen in SZ men than women. Women have a higher prevalence of SZ during menopausal period.
